Regulon: MIG1 regulon
Organism: Candida albicans SC5314
Source: YEASTRACT+ (part 4 of 5)
Targets: 5328 genes: 0 with DNA binding evidence, 5328 with expression evidence, 0 with both
Sign: positive means that the factor raises the gene's expression
Systematic name: C5_02940C_A
Product: transcription factor

PHR3, PMA1, POT1, POX1, POX1-3, PRY1, PTH2, PTR22, PXA1, PXA2, QDR3, RAS1, RBE1, RIM21, RME1, RNR3, ROD1, RPO41, RPP1, RSM22, SAP5, SCH9, SCW4, SDH12, SEC61,
SEF2, SEN2, SFC1, SGA1, SIM1, SIT1, SLY41, SMP3, SNQ2, SOL1, SPS20, SRD1, SRT1, STB3, STP1, SUR7, SYS1, TCC1, TES15, TIP1, TOK1, UGA11, UGA32, VCX1, WAL1,
WHI3, XOG1, ZCF21, ZCF3, ZRT2

RNA-seq analysis - WT vs TF Deletion (indirect evidence; PMID 28877970). Strain SC5314. Condition: Grown in YPM media at 37 °C in a shaking incubator at 150 rpm. Stock cultures were preserved in 35% glycerol and maintained at −80 °C. Transcription factor gene deletion. Genes negatively regulated (755):
AAT22, ABP140, ACE2, ACF2, ACH1, ACS2, ADH1, ADH2, AGC1, AGM1, ALD6, ALG11, ALK6, ALS5, ALT1, AMO2, ANT1, APA2, APL2, APN2, ARC1, ARF3, ARO2, ARO7, ARO80,
ASE1, ASF1, ASG1, ASH2, ASK1, ASN1, ATO2, ATO9, BAT22, BDF1, BFR1, BNI4, BRN1, BUB1, BUD16, BUD31, C1_00190C_A, C1_00210C_A, C1_00420W_A, C1_00540C_A, C1_00790W_A, C1_01590C_A, C1_01630W_A, C1_01680C_A, C1_01940C_A,
C1_02430C_A, ATG17, C1_03460C_A, C1_03490W_A, C1_03510C_A, C1_03620C_A, C1_04600C_A, C1_04970W_A, C1_04990C_A, C1_05210C_A, C1_05270C_A, C1_05720W_A, C1_05740C_A, C1_06250W_A, C1_06270W_A, C1_06400C_A, C1_06820W_A, C1_06890C_A, C1_06920C_A, C1_07130C_A, C1_07160C_A, C1_07340W_A, C1_07360W_A, C1_07450W_A, C1_07470C_A,
C1_07490C_A, C1_07810C_A, C1_08520C_A, C1_09350W_A, C1_09540W_A, C1_09790C_A, C1_10110W_A, C1_10140C_A, C1_10200C_A, C1_10630C_A, C1_10880W_A, C1_11110C_A, C1_11430W_A, C1_11530C_A, C1_11730W_A, C1_11860W_A, C1_11880W_A, C1_11950W_A, C1_12140W_A, C1_12800W_A, C1_13060C_A, C1_13370W_A, C1_13560W_A, C1_13720W_A, C1_13820C_A,
C1_14160W_A, RSC8, C1_14430C_A, C1_14450C_A, C1_14470W_A, C1_14520W_A, C1_14630C_A, C2_00630C_A, C2_00880W_A, NRI1, C2_01740C_A, C2_02050C_A, C2_02170W_A, C2_02650C_A, BNA31, C2_03560C_A, C2_03800C_A, SNF6, C2_03950W_A, C2_04180C_A, TIF33, C2_04480W_A, C2_04490W_A, C2_04780W_A, C2_04790C_A,
C2_05270W_A, C2_05300C_A, C2_05580W_A, C2_05590C_A, C2_06200C_A, C2_06320W_A, C2_06950C_A, C2_07010W_A, C2_07030C_A, C2_07190C_A, C2_07420W_A, C2_07800W_A, C2_08180C_A, C2_08320C_A, C2_08380C_A, C2_09040W_A, C2_09070C_A, C2_09100C_A, C2_09110C_A, C2_09420W_A, C2_09650W_A, C2_09930W_A, C2_10010C_A, MET32, C2_10320C_A,
MIG2, C2_10860C_A, C3_00100W_A, C3_00340W_A, C3_00450C_A, C3_00530C_A, C3_00840C_A, C3_01420C_A, C3_01520C_A, C3_01540W_A, C3_01800C_A, C3_01820W_A, C3_01850W_A, C3_02180C_A, C3_02350W_A, C3_02900W_A, C3_03470W_A, C3_04590W_A, C3_04810C_A, C3_05450C_A, C3_05760W_A, C3_06050C_A, C3_06240C_A, C3_06630W_A, C3_06830C_A,
C3_07110W_A, C3_07140C_A, C3_07390C_A, C3_07400W_A, C3_07420W_A, C3_07450C_A, C3_07460W_A, C3_07580W_A, C3_07820W_A, C4_00210W_A, C4_00230W_A, C4_00250W_A, C4_00660W_A, C4_00910C_A, C4_01280C_A, C4_01420W_A, C4_01560C_A, C4_01760W_A, C4_01800W_A, C4_01990W_A, C4_02080W_A, GPI14, C4_02110W_A, C4_02260C_A, C4_02400C_A,
C4_02430W_A, CAC1, C4_02700W_A, C4_02770C_A, C4_03410W_A, C4_03500C_A, C4_03780C_A, C4_03880W_A, C4_03930C_A, C4_03990C_A, C4_04010W_A, C4_04020C_A, C4_04240C_A, C4_04390W_A, C4_04810C_A, C4_04820C_A, C4_04860W_A, C4_05000W_A, C4_05330C_A, C4_05790W_A, C4_06140C_A, CCJ1, C4_06680C_A, C4_07080C_A, C4_07140W_A,
C5_00030W_A, C5_00040C_A, C5_00280C_A, C5_00400C_A, C5_00510W_A, C5_00820W_A, C5_00840W_A, C5_01050C_A, C5_01090C_A, C5_01110W_A, PPR4, C5_01220W_A, C5_01470C_A, C5_01710C_A, C5_02010C_A, C5_02660C_A, C5_02690W_A, C5_02780W_A, SPT8, C5_02920W_A, C5_03040W_A, C5_03170C_A, C5_03210C_A, C5_03290C_A, LSM7,
C5_03410C_A, C5_03530C_A, C5_03780C_A, C5_03810C_A, C5_03930C_A, C5_03950W_A, C5_04340W_A, C5_04530W_A, C5_04620C_A, C5_05270C_A, RHT1, C6_00550W_A, C6_00770C_A, AEP1, C6_01040C_A, C6_01350W_A, C6_01450C_A, C6_01890C_A, C6_01960W_A, C6_01980C_A, C6_02090C_A, C6_02280W_A, C6_02290C_A, C6_02350C_A, C6_02380W_A,
C6_02430W_A, C6_02690C_A, C6_02880W_A, C6_02980C_A, C6_02990W_A, C6_03390W_A, C6_03730C_A, C6_03800C_A, C6_04100W_A, C6_04140C_A, C6_04290W_A, C6_04450W_A, C6_04560W_A, C7_00230W_A, C7_00250C_A, C7_00380W_A, C7_00410C_A, C7_01100C_A, C7_01270C_A, C7_01400C_A, C7_01600W_A, C7_01650W_A, C7_01660C_A, C7_01910C_A, C7_02120C_A,
C7_02600C_A, C7_02610C_A, C7_03200C_A, C7_03270W_A, C7_03410C_A, C7_03560W_A, C7_03660C_A, C7_04170W_A, C7_04200C_A, C7_04210C_A, CAM1, CAM1-1, CAR1, CAR2, CAS5, CAT2, CCT3, CCT6, CCT7, CCW14, CDA2, CDC12, CDC19, CDC24, CDC45,
CDC46, CDC47, CDC5, CDC54, CDC60, CHO2, CHS1, CHS4, CHT2, CLA4, CLB4, CLN3, CNS1, NGS1, CR_00290W_A, CR_00310C_A, CR_00810W_A, CR_01220W_A, CR_01260W_A, CR_01490C_A, CR_01600C_A, ACU1, FRK1, CR_02550C_A, CR_02930W_A,
CR_03110W_A, CR_03400W_A, CR_03470W_A, CR_03580C_A, CR_03760W_A, CR_04120C_A, CR_04140W_A, CR_04450C_A, CR_04500C_A, CR_04560C_A, CR_04580W_A, CR_05360C_A, CR_05480W_A, SPC97, CR_06770C_A, CR_07230W_A, CR_07250C_A, FUN30, CR_07640C_A, CR_07690W_A, CR_07850W_A, CR_09050C_A, CR_09330C_A, STU2, GNP2,
CR_10640W_A, CR_10830C_A, CSM3, CSP2, CTP1, CYS3, CYS4, DAD4, DAK2, DBF2, DBF4, DBP2, DBP5, DEF1, DFR1, DLD1, DOG1, DOT1, DPB2, DPM3, DUN1, ECE1, ECM17, ECM3, ECM331,
EGD1, EGD2, EMP24, ENO1, ENP1, ERF1, ERG1, ERG10, ERG11, ERG13, ERG2, ERG24, ERG6, EXO1, FAA2-1, FAA2-3, FAD3, FAS2, FBA1, FEN1, FET3, FET31, FET33, FET99, FGR29,
FGR6-1, FGR6-10, FLO8, FOX3, FRE10, FRP3, FRS1, FRS2, FTR1, FUN12, GAC2, GAP2, GCA1, GCA2, GCD1, GCD11, GCD7, GCN20, GCN4, GCY1, GDA1, GDH3, GDS1, GIN1, GIN4,
GIR2, GIT1, GNA1, GNP3, GPI7, GPM1, GPR1, GRE3, GUK1, GUS1, GUT1, GZF3, HAP5, HCH1, HCM1, HCR1, HDA1, HEM1, HEM13, HEM14, HGH1, HGT1, HGT12, HGT16, HGT2,
HMG1, HMT1, HNM1, HOF1, HOM6, HSL1, HSP60, HST3, HSX11, HTS1, HUT1, HWP1, HXK2, HXT5, IDP1, IDP2, IFA21, IFD3, IFF11, IFF3, IFH1, ILV2, ILV3, ILV5, ILV6,
INT1, IQG1, IRR1, ISW2, JEN2, KAR3, KIN3, KIP1, KIP2, KIP3, KIP4, KRR1, KRS1, KTI11, LAC1, LAG1, LAP3, LCB2, LEU2, LEU4, LEU42, LHP1, LRG1, LTE1, LYS12,
LYS4, LYS9, MCD1, MCD4, MCM2, MCM3, MCM6, MET1, MET10, MET14, MET15, MET16, MET3, MET4, MEU1, MIT1, MMS22, C5_01700W_A, MPS1, MRP17, MRP20, MRP7, MRPL10, MRPL3, MRPL40,
MRPL8, MRPS9, MSB1, MSU1, MTG1, MTR10, MTS1, MUQ1, MVD, MYO1, MYO2, NAG3, NAM2, NAT4, NDT80, NIP1, NOG2, NOP1, NOP15, NOP8, NOT4, NPL3, NPL6, NRM1, NRP1,
NTG1, OFD1, OPT1, OPT7, PAM18, PAN6, PAPALPHA, PCL1, PDR17, PDS5, PEA2, PET127, PEX1, PFK1, PGA10, PGA23, PGA45, PGA6, PGA61, PGK1, PGM2, PHA2, PHO112, PHO113, PHO88,
PIF1, PLB1, PLB4.5, PMT4, PMT6, POL1, POL30, POL32, POL93, PPT1, PRO3, PRP39, PRT1, PRX1, PTC2, RAD23, RAD50, RAD53, RAX1, RBK1, RBR1, RBR2, RFC3, RFC4, RFG1,
RLI1, RNH1, RNH35, RNR1, RNR21, RNR22, ROB1, RPB7, RPC53, RPF2, RPG1A, RPL11, RPL13, RPL17B, RPL27A, RPL3, RPL30, RPL35, RPL82, RPL8B, RPL9B, RPO41, RPP1B, RPS12, RPS21,
RPS24, RPS27, RPS3, RPS42, RPS4A, RPS5, RPS6A, RPS7A, RRD1, RRN3, RRP9, RRS1, RSR1, RTF1, RVB2, SAS10, SDH4, SEC2, SEF1, SEP7, SES1, SET2, SFC1, SGS1, SHE3,
SLP2, SMC1, SMC3, SMC4, SMC5, SMC6, SMP3, SNF2, SNF5, SOH1, SPC34, SPE1, SPE2, SPE3, SPO7, STB3, SUB2, SUI2, SUI3, SUL2, SUP35, SUT1, SUV3, SWI4, SWI6,
SYG1, TAL1, TBF1, TCP1, TDH3, THR1, THR4, TIF11, TIF3, TIF34, TIF35, TIF4631, TIF5, TIM12, TIM13, TIM17, TIM21, TIM22, TIM23, TIM44, TIM50, TIM54, TOM7, TOP1, TOP2,
TOS4, TPI1, TPM2, TRM1, TRP2, TRP5, TUB4, TUP1, UGA11, UPC2, USO6, VAS1, VTC3, WHI3, WRS1, WSC2, XYL2, YBL053, YBN5, YCG1, YDJ1, YMC2, YML6, YOX1, YRB1,
ZCF17, ZCF23, ZCF3, ZCF5, ZDS1

RNA-seq analysis - WT vs TF Deletion (indirect evidence; PMID 28877970). Strain SC5314. Condition: Grown in YPM media at 37 °C in a shaking incubator at 150 rpm. Stock cultures were preserved in 35% glycerol and maintained at −80 °C. Acetic acid were added to freshly relaunched overnight cultures, diluted down to an optical density at 600 nm of 0.1. Transcription factor gene deletion. Genes positively regulated (706):
AAT22, ABG1, ABP1, ACH1, ACO1, ACS1, ACS2, ADE13, ADE17, ADE2, ADR1, AGE1, AGE2, AGE3, ALG2, ALG8, ALG9, AMN1, ANP1, APE2, APE3, APL4, ARC1, ARG83, ARO10,
ARO7, ARP2, ARP8, ASE1, ASH1, ATC1, AXL1, AYR1, BBC1, BEM1, BGL22, BMT6, BNI4, BNR1, BRO1, BUB3, BZZ1, C1_00030C_A, C1_00090W_A, C1_00210C_A, C1_00420W_A, C1_00580W_A, C1_00880W_A, GEM1, C1_00920W_A,
TSC13, C1_01300W_A, C1_01400C_A, C1_01490W_A, C1_02240W_A, C1_02320C_A, C1_02370C_A, C1_02410C_A, C1_02440C_A, TCB3, C1_03150C_A, ARP7, SIP3, C1_03460C_A, C1_03490W_A, C1_03720C_A, C1_03940W_A, C1_04200C_A, C1_05160C_A, C1_05670W_A, C1_05930C_A, C1_05990C_A, C1_06350W_A, C1_06600W_A, C1_06700W_A,
C1_06970C_A, C1_07780W_A, C1_07840W_A, NUO4, OSH2, C1_09020W_A, C1_09060C_A, C1_09220W_A, C1_09470C_A, C1_09620C_A, C1_10240C_A, C1_10350C_A, C1_10540C_A, TCB1, C1_10820C_A, C1_10840C_A, C1_11010C_A, C1_11020W_A, C1_11110C_A, C1_11120C_A, C1_11250W_A, C1_11920W_A, CWP419, C1_12280C_A, C1_12740W_A,
C1_12880C_A, C1_13770C_A, SMF13, C1_14250C_A, C1_14450C_A, C1_14520W_A, C2_00060C_A, C2_00190C_A, C2_00230W_A, C2_00400C_A, C2_00420W_A, C2_00510W_A, RSC4, C2_00880W_A, C2_01310W_A, NRI1, ENT2, C2_01530C_A, C2_01650W_A, C2_01660C_A, C2_01690W_A, C2_01920C_A, C2_02050C_A, C2_02260W_A, C2_02310W_A,
C2_02410W_A, C2_02500W_A, C2_03150C_A, C2_03530W_A, C2_04130W_A, RIM111, CWR1, C2_04410W_A, C2_04620W_A, C2_04780W_A, C2_04850C_A, C2_05530C_A, C2_05560W_A, C2_05580W_A, C2_05640W_A, C2_05800C_A, PPX1, C2_06280C_A, C2_06770W_A, C2_07010W_A, C2_07390C_A, C2_07650C_A, C2_08380C_A, C2_08850C_A, C2_09040W_A,
C2_09710C_A, C2_09780C_A, C2_10060C_A, C2_10850C_A, C3_00120W_A, C3_00130C_A, C3_00140W_A, C3_00150W_A, C3_00160C_A, C3_00570C_A, C3_00630W_A, C3_00730W_A, EIS1, C3_01140W_A, C3_01170W_A, C3_01210C_A, C3_01510W_A, C3_01970C_A, PSP2, C3_02260C_A, C3_02340W_A, STH1, C3_02720W_A, C3_02770C_A, C3_03100C_A,
C3_03150W_A, MSL5, C3_03410C_A, C3_03440C_A, PHB12, C3_04360W_A, C3_04420W_A, C3_04630W_A, C3_04780C_A, C3_04800C_A, C3_04810C_A, C3_05020W_A, C3_05110W_A, C3_05150W_A, C3_05410W_A, HAL3, C3_05990C_A, C3_06440W_A, C3_06490W_A, C3_06520C_A, C3_06550C_A, C3_06710W_A, C3_06860C_A, C3_06940W_A, C3_07030C_A,
C3_07100C_A, C3_07170C_A, C3_07490W_A, C3_07840C_A, C3_07910W_A, C3_07920W_A, C3_07930C_A, VMA6, C4_00100C_A, C4_00320C_A, C4_00420C_A, MMM1, C4_00710W_A, YPP1, C4_00920C_A, C4_00950C_A, C4_01020C_A, C4_01710C_A, C4_01950W_A, C4_02460W_A, C4_03050C_A, C4_03090W_A, DNF3, C4_03130W_A, C4_03200C_A,
C4_03290W_A, C4_03320W_A, C4_03770W_A, C4_03810W_A, C4_03850W_A, C4_03920W_A, C4_04140W_A, SAK1, C4_04720W_A, C4_04800W_A, C4_04870C_A, C4_05390W_A, SEG1, C4_05850C_A, C4_06140C_A, C4_06650W_A, C4_07240W_A, C5_00040C_A, C5_00400C_A, C5_00510W_A, C5_00610C_A, C5_01300C_A, C5_01530C_A, C5_02140C_A, C5_02220C_A,
C5_02450W_A, C5_02560C_A, C5_02850W_A, C5_03100C_A, C5_03140C_A, C5_03150W_A, LSM7, C5_03550W_A, C5_03710C_A, C5_03830C_A, C5_03960W_A, C5_04150C_A, C5_04380C_A, C5_04410C_A, C5_04640C_A, C5_04690C_A, C5_05040W_A, COR1, C5_05240C_A, PSY4, C6_00210W_A, C6_00250W_A, C6_00270W_A, C6_00540W_A, C6_00550W_A,
C6_00890W_A, AIP5, C6_01490C_A, C6_01560W_A, C6_01590W_A, C6_01850W_A, C6_02030C_A, SLM2, C6_02090C_A, C6_02530C_A, C6_02560W_A, VPS9, C6_03050C_A, C6_03300C_A, C6_03380W_A, C6_03460W_A, C6_03520C_A, C6_03620C_A, C6_03880W_A, C6_03960W_A, C6_04110W_A, C6_04290W_A, C6_04550C_A, C6_04650W_A, C7_00010C_A,
C7_00060C_A, C7_00190W_A, C7_00230W_A, C7_00340C_A, C7_00420C_A, C7_00630C_A, C7_00830C_A, C7_01000C_A, MDM12, C7_01930C_A, C7_02090C_A, C7_02850W_A, SAP190, C7_03050W_A, C7_03240W_A, C7_03370C_A, C7_03410C_A, C7_03620C_A, C7_03780C_A, C7_03820C_A, C7_03830C_A, C7_03970C_A, C7_04240C_A, C7_04310C_A, CAR2,
CAS1, CAT1, CAT2, CCP1, CDC20, CDC37, CDC55, CDS1, CGR1, CHS1, CHS5, CHT2, CHT3, CLB2, CLC1, CMK2, CNH1, COQ4, CRC1, CRN1, CR_00010C_A, CR_00060C_A, CR_00110W_A, CR_00130C_A, CR_00370W_A,
CR_00690C_A, CR_00820C_A, CR_01100C_A, CR_01130W_A, CR_01320C_A, FRK1, CR_02620C_A, CR_02680W_A, CR_02770C_A, CR_02880W_A, CR_03410W_A, CR_03580C_A, TAF12L, CR_04280C_A, CR_04390C_A, CR_04450C_A, CR_04460C_A, CR_04870C_A, CR_05030W_A, SAP155, CR_05210W_A, CR_05330W_A, CR_05480W_A, CR_06010W_A, CR_06140W_A,
CR_06170W_A, HRD1, CR_06820W_A, CR_07120C_A, CR_07190W_A, CR_07230W_A, CR_07460C_A, CR_07700W_A, CR_08130W_A, CR_08290W_A, CR_08430W_A, CR_08610W_A, CR_08640C_A, CR_08670C_A, CR_08710W_A, CR_08920W_A, CR_09230C_A, CR_09330C_A, CR_09500C_A, CR_09830W_A, CR_10020C_A, CR_10130W_A, CR_10800C_A, CSP37, CST20,
CTA2, CTN1, CTN3, CUE5, CWH43, CWH8, CYB2, CYB5, CYK3, DAK2, DAO1, DCP2, DOS2, DPP2, DPP3, DSE1, EAF7, ECI1, ECM14, ECM33, ECM39, EFG1, EMP46, ENA21, END3,
ENG1, ERG12, ERG24, ERG251, ERG7, ETR1, FAA2-1, FAA21, FBP1, FGR38, FGR41, FGR44, FKH2, FMO1, FMP27, FOX2, FRP3, FUM11, GCA1, GCA2, GCF1, GCV1, GCV2, GCV3, GGA2,
GLC3, GLK1, GLK4, GLT1, GPH1, GPI2, GSH2, GSL2, GUP1, GUS1, GWT1, HAT1, HEM4, HGT18, HHO1, HMG1, HNT1, HOF1, HOS1, HRK1, HST7, HTS1, HXT5, IDP2, IFI3,
INO4, IQG1, ISC1, IST1, IST2, JAB1, KEL1, KEM1, KGD1, KGD2, KIC1, KIS1, KIS2, LAB5, LAG1, LAP4, LAT1, LEU5, LHS1, LIP6, LPT1, LSP1, LTE1, LYS142, MAE1,
MAF1, MBP1, MCA1, MCM1, MSC7, MDG1, MDH1, MDH1-3, MED11, MET18, MIG1, MIS11, MLP1, MLS1, MMD1, MNS1, MSB1, MUC1, MVD, NAB3, NAG6, NBP2, NCE102, NCR1, NIF3,
NIT2, NOT5, NSP1, NUC2, NUO1, NUP159, NUP82, OBPA, OFR1, OPI3, ORC1, ORF298, OSH3, OSM2, PAN1, PCK1, PCT1, PDC2, PEX1, PEX11, PEX12, PEX14, PEX17, PEX19, PEX2,
PEX3, PEX6, PEX8, PGA38, PGA4, PGA53, PGA59, PGA63, PGI1, PHM5, PHM7, PHO23, PHO4, PHR3, PIKA, PIL1, PIR32, PKH3, PLD1, PMT1, PMT2, PMT4, PMT6, POX1-3, PRD1,
PRP13, PRR2, PSD1, PSD2, PSF1, PST3, PTC5, PXA1, PXA2, RAD1, RAD2, RAM1, RAS1, RBE1, RBK1, REG1, RGA2, RGD3, RGT1, RIB5, RIC1, RIM11, RIM20, RKI1, ROT2,
RPD31, RPG1A, RPN6, RPP0, RPP1B, RTA4, RTF1, RVS167, RXT3, SAC3, SAC7, SCT2, SCW11, SDH12, SDH2, SDS24, SEC10, SEC12, SEC15, SEC26, SEC3, SEC5, SEC61, SEC7, SER1,
SET1, SET3, SFC1, SHE9, SHM1, SHM2, SKI2, SLA1, SLA2, KER1, SMI1, SMP2, SNF2, SNL1, SNO1, SNT1, SNZ1, SOD1, SPC19, SPS20, SPT20, SPT7, SRB9, SRO77, SRP54,
SRV2, SSN6, STB3, STT3, STV1, SUR7, SWC4, SWE1, SWI1, SYS1, TFG1, TFP1, TIP1, TIP120, TIP20, TLO4, TPK2, TPM2, TPO5, TRP99, TRS20, TRY5, TSM1, TUP1, TVP18,
UBP13, UGP1, USO1, VAC8, VCX1, VID21, VMA11, VMA4, VPS11, VPS16, VPS20, VPS24, VPS53, VRP1, VTC3, WAL1, WBP1, WHI3, WOR2, YAE1, YAK1, YCP4, YHM2, YOX1, YSA1,
YST1, YVC1, ZCF16, ZCF23, ZCF31, ZCF32

RNA-seq analysis - WT vs TF Deletion (indirect evidence; PMID 28877970). Strain SC5314. Condition: Grown in YPM media at 37 °C in a shaking incubator at 150 rpm. Stock cultures were preserved in 35% glycerol and maintained at −80 °C. Butyric acid were added to freshly relaunched overnight cultures, diluted down to an optical density at 600 nm of 0.1. Transcription factor gene deletion. Genes negatively regulated (293):
ACS1, ADE1, ADH1, ADH2, ADH3, ADH5, AHA1, AQY1, ARA1, ARF1, ARF2, ARG1, ARG11, ARG3, ARG4, ARG5,6, ARG8, ARO2, ARP3, ATP14, BAT21, BAT22, BUB2, BZZ1, C1_00190C_A,
C1_00200C_A, C1_00520W_A, C1_00760W_A, C1_01190C_A, C1_01930W_A, C1_02060W_A, C1_02780W_A, C1_02970W_A, RPN13, C1_04490W_A, C1_05160C_A, C1_05440C_A, C1_05790W_A, C1_06400C_A, C1_06470W_A, C1_06640C_A, C1_07160C_A, C1_08770W_A, RFA3, C1_10140C_A, C1_10280C_A, C1_11080W_A, C1_11120C_A, C1_11320C_A, C1_12840W_A,
C1_13030C_A, C2_01570W_A, C2_01900C_A, C2_02220C_A, C2_02580W_A, C2_02670C_A, ECS3, C2_02800W_A, C2_02910W_A, C2_03210W_A, C2_03800C_A, C2_04100W_A, C2_05060C_A, C2_05410W_A, C2_05710C_A, C2_05800C_A, C2_06630C_A, C2_07220W_A, C2_07420W_A, C2_09040W_A, C2_09600C_A, C3_02090C_A, C3_02360C_A, C3_02390W_A, C3_03470W_A,
C3_04410C_A, C3_05080W_A, C3_06750W_A, C3_07070C_A, C4_00060W_A, C4_00840W_A, C4_01840C_A, C4_01950W_A, C4_02340W_A, PRE7, C4_02770C_A, C4_03080W_A, C4_03200C_A, C4_03500C_A, C4_03720C_A, C4_04020C_A, C4_04390W_A, C4_04720W_A, C4_05810W_A, C4_05870C_A, C4_06740C_A, SEM1, C4_07160W_A, EIP1, C5_01150C_A,
C5_01200W_A, C5_01230C_A, C5_01930W_A, PRE4, C5_02410C_A, LSM7, C5_03480C_A, C5_04470C_A, SPT4, C5_04890C_A, C6_00660C_A, C6_00680C_A, GPX31, C6_00930C_A, C6_01080C_A, CMI1, C6_02800W_A, C6_02940C_A, C6_03130W_A, C6_03260W_A, C6_03320W_A, C6_04120C_A, C6_04420W_A, C6_04480C_A, C7_01690W_A,
C7_02080W_A, C7_02260W_A, C7_02280W_A, C7_02610C_A, C7_03240W_A, C7_03310W_A, C7_03370C_A, CDC10, CDC19, CDR4, CIP1, CMD1, COX9, CPA1, CPA2, CR_00090C_A, CR_00750C_A, CR_00910W_A, CR_01440C_A, CR_03000C_A, CR_03230W_A, CR_05480W_A, CR_05680C_A, CR_05750W_A, CR_07370W_A,
CR_07470W_A, CR_08310C_A, CR_08480C_A, CR_09010C_A, CR_09610C_A, GNP2, DAD4, DAK2, DLD2, DOA1, EBP7, ECM331, ECM42, FDH3, FRS2, GAL1, GLC3, GLK1, GLK4, GLX3, GND1, GPM1, GRE3, GRP2, GTT11,
GUK1, HAC1, HAM1, HCH1, HEM13, HGT10, HGT20, HGT6, HHT2, HIS1, HMO1, HOM6, HRQ2, HSP21, HSP31, HTA3, HXK2, HYR1, IDP1, IFE2, IFG3, IFR2, INN1, JEN2, LPG20,
LSM6, LYS9, MAE1, MAL2, MAL31, MBF1, MEC3, MET1, MET10, MET15, MET6, MLC1, MOB1, MRP8, MXR1, NIF3, OBPALPHA, OSM1, PDA1, PDB1, PDC11, PGA30, PGA6, PGI1, PGK1,
PHO15, PLC2, PR26, PRE1, PRE10, PRE2, PRE3, PRE9, PRO1, PRX1, PUP2, PUP3, PUT1, PUT2, QDR1, RAD50, RAV2, RBR1, RGS2, RHO1, RNA1, RPB11, RPL11, RPL14, RPL17B,
RPL25, RPL32, RPL39, RPL40B, RPL9B, RPS10, RPS17B, RPS21B, RPS27, RPS3, RPS7A, RPT4, RPT6, SAP4, SBP1, SEO1, SER2, SER33, SKP1, SMD3, SMT3, SOL3, SSU1, SWE1, TAL1,
TDH3, THI20, THI6, THR4, TPM2, TPS1, TRP4, TRS33, TTR1, UBI4, UBP6, UGA1, VMA10, VMA4, VPS24, VPS34, XYL2, ZCF5

RNA-seq analysis - WT vs TF Deletion (indirect evidence; PMID 31961865). Strain CW542. Condition: Grown in a YPD medium for 4 h shaking at 225 rpm at 37°C. Transcription factor gene deletion. Genes negatively regulated (593):
AAF1, ABD1, ACH1, ACO1, ACP1, ACS1, ACS2, ADH2, ADH5, AGA1, ALD5, ALD6, ALI1, AMO2, ANT1, ARO9, ASR2, ATO1, ATO2, ATP1, ATP14, ATP16, ATP17, ATP18, ATP19,
ATP2, ATP3, ATP4, ATP5, AVT7, AYR2, BET2, BLP1, BMT1, BMT7, BUD2, C1_00190C_A, C1_00200C_A, C1_00210C_A, HOT1, C1_01490W_A, C1_01840C_A, C1_02040C_A, C1_02270C_A, C1_02330C_A, C1_02650W_A, C1_03490W_A, C1_03620C_A, C1_03940W_A, C1_04180W_A,
C1_04590W_A, C1_05720W_A, C1_05920W_A, C1_06300W_A, C1_06310W_A, C1_06890C_A, RTT102, C1_07160C_A, C1_07210C_A, C1_07220W_A, C1_07320W_A, C1_07940W_A, C1_07980C_A, NUO4, C1_08760W_A, C1_08770W_A, C1_08970W_A, C1_09240C_A, C1_09320C_A, C1_10130W_A, C1_10170W_A, C1_10510W_A, C1_10520W_A, C1_11850W_A, C1_11950W_A,
C1_13060C_A, C1_13100W_A, ZMS1, PRP18, C2_01750C_A, C2_01870C_A, C2_02390W_A, C2_02570W_A, C2_02580W_A, C2_03500W_A, C2_03780C_A, C2_04100W_A, C2_04110W_A, C2_04180C_A, C2_04480W_A, C2_05580W_A, C2_05710C_A, C2_05770W_A, C2_06160W_A, SKY2, C2_06610C_A, C2_06930C_A, C2_07430C_A, C2_07550W_A, C2_08100W_A,
C2_08330W_A, C2_08390W_A, C2_08900W_A, C2_09070C_A, RHA1, C2_09510C_A, C2_09810C_A, C2_09880C_A, C3_00100W_A, C3_00210C_A, C3_00230C_A, C3_01610W_A, C3_01720C_A, C3_01820W_A, C3_02190C_A, C3_03410C_A, C3_03470W_A, QCR6, C3_04630W_A, C3_04840C_A, NUS1, C3_05880C_A, C3_06490W_A, C3_07170C_A, DRS2,
C3_07280C_A, C3_07290W_A, C3_07330W_A, C3_07350W_A, C3_07370W_A, C3_07380W_A, C3_07390C_A, C3_07400W_A, C3_07420W_A, C3_07430W_A, C3_07450C_A, C3_07460W_A, EVP1, PRP19, C3_07490W_A, C3_07540C_A, C3_07550C_A, C3_07570C_A, C3_07580W_A, C3_07590W_A, C3_07600W_A, C3_07630C_A, C3_07650C_A, RAD4, C3_07670W_A,
HIR3, C3_07690C_A, C3_07700W_A, C3_07740W_A, C3_07760C_A, C3_07770C_A, C3_07800C_A, C3_07820W_A, C3_07840C_A, C3_07850W_A, C3_07880C_A, C3_07900C_A, C3_07910W_A, C3_07920W_A, C3_07930C_A, C3_07940W_A, VMA6, C4_00070C_A, C4_00250W_A, C4_00330C_A, C4_00820W_A, C4_01860C_A, C4_02930W_A, C4_03720C_A, C4_04020C_A,
C4_04160W_A, C4_04250W_A, C4_04390W_A, C4_04860W_A, C4_04970C_A, C4_04980W_A, C4_05350W_A, C4_05790W_A, C4_05870C_A, NUM11, C4_07240W_A, C5_00050W_A, C5_00350C_A, C5_00510W_A, C5_01030W_A, C5_01540W_A, C5_01550C_A, RIB2, C5_03450W_A, C5_03710C_A, C5_03980W_A, C5_05510C_A, NUO3, C6_00210W_A, C6_00260W_A,
C6_00270W_A, C6_00810C_A, C6_00930C_A, C6_01450C_A, C6_01490C_A, C6_02200C_A, C6_02210W_A, C6_02740W_A, C6_03090W_A, C6_03260W_A, C6_04440C_A, C6_04470C_A, C7_00150W_A, C7_00160C_A, C7_00430W_A, C7_00490C_A, C7_00500W_A, CTR9, GDA100, MCP1, C7_02420C_A, C7_03280C_A, C7_03410C_A, C7_03860W_A, C7_04310C_A,
CAN1, CAN2, CAT1, CAT2, CBP1, CCT5, CDA2, CDC12, CDC24, CDC45, CDR1, CDR11, CDR2, CDR4, CFL11, CFL2, CFL4, CHC1, CHT2, CLG1, CMK1, CM_00250W, CNT, COI1, COX1,
COX13, COX4, COX5, COX8, CPH1, CRN1, CR_01220W_A, CR_01300W_A, CR_01490C_A, CR_02410W_A, CR_02620C_A, CR_03580C_A, CR_03590C_A, CR_04280C_A, CR_04860C_A, CR_04940W_A, CR_05350W_A, CR_05480W_A, CR_06570C_A, CR_06630W_A, CR_06790C_A, CR_07120C_A, CR_07140C_A, CR_07220C_A, CR_07250C_A,
CR_07460C_A, CR_07680C_A, CR_08480C_A, CR_08550W_A, CR_08930C_A, CR_09090C_A, GNP2, CR_10040W_A, CR_10750C_A, CSA1, CSA2, CSR1, CTF1, CTN1, CTN3, CTR1, CYB2, CYS3, CYT1, CYT2, DBP2, DBP5, DCK1, DED1, DEF1,
DFI1, DIP5, DOG1, DPM2, DPP2, ECE1, ECM29, EGD1, EMC9, ERG1, ERG4, ERG7, FAA2-1, FAD2, FAD3, FAL1, FAS1, FAS2, FAV1, FBP1, FCR1, FET31, FMO1, FRP1, FRP2,
FRP3, FTR1, FUM12, GAC2, GAL1, GAL10, GAL102, GAL7, GAP1, GAP2, GBP2, GCA1, GCA2, GCD2, GCY1, GDB1, GDH2, GDI1, GEF2, GLC3, GLG2, GLK1, GLK4, GLO3, GNP3,
GPH1, GPI7, GRE2, GSH2, GSY1, GUT1, GYP1, HAP41, HGC1, HGT1, HGT10, HGT12, HGT13, HGT14, HGT16, HGT17, HGT19, HGT2, HGT4, HGT6, HGT7, HIP1, HNM1, HRQ2, HSP31,
HXK2, HXT5, HYR1, IDP2, IFE2, IFG3, IFR2, IHD1, JEN2, KEX2, KGD1, KGD2, KIP4, KRE5, KRS1, LMO1, LPI9, LRG1, LSC1, LSC2, LTV1, LYS143, LYS144, LYS21, MAC1,
MAE1, MAL2, MAL31, MDH1, MDM34, MDS3, MET8, MEU1, MIR1, MIT1, MP65, MRR2, MSB2, MTG2, MTM1, MTS1, NAG6, NGT1, NOP10, NOP13, NPL3, NPR2, NUO2, NUP159, NUP82,
OFI1, OPT4, OPT6, OSH3, PAP1, PBS2, PCK1, PDC12, PDK2, PET9, PEX1, PEX4, PGA32, PGA34, PGA56, PGA7, PGM2, PHM7, PHO87, PHO89, PHR1, PHR3, PIKA, PKH3, POR1,
PRN1, PRO2, PRO3, PSD2, PTC5, PTC7, PTC8, PTR22, PUT1, PUT2, PXA1, QCR2, QCR7, QCR8, RAC1, RAT1, RBR1, RBR2, RBT5, RCE1, RDN18, REG1, RFG1, RFX2, RGS2,
RGT1, RIP1, RIT1, RKI1, RNH1, RPL10, RPL10A, RPL12, RPL13, RPL14, RPL15A, RPL16A, RPL17B, RPL18, RPL2, RPL21A, RPL23A, RPL24A, RPL25, RPL27A, RPL29, RPL30, RPL32, RPL37B, RPL40B,
RPL43A, RPL6, RPL82, RPP0, RPP1A, RPP2A, RPP2B, RPS10, RPS12, RPS13, RPS14B, RPS15, RPS16A, RPS17B, RPS19A, RPS20, RPS21, RPS21B, RPS22A, RPS24, RPS25B, RPS26A, RPS42, RPS4A, RPS5,
RPS9B, RRNS, RSN1, SAC7, SAM2, SAP2, SCR1, SEC23, SEC61, SEF1, SEO1, SFC1, SGS1, SHA3, SHE3, SIR2, SKN7, KER1, SLN1, SMF12, SNG3, SNR52, SOD2, SOD4, SRB1,
SRT1, STB3, STD1, STE24, STF2, STP2, STT4, SUN41, SUT1, TCC1, TES15, TIM8, TIP120, TOS1, TPI1, TRY4, TRY5, UBI3, UBI4, UBP13, UCF1, UGA1, UGA11, UGP1, UME6,
UTP9, VAN1, WOR4, WSC2, YHB1, YME1, ZCF13, ZCF15, ZCF20, ZCF23, ZCF25, ZCF30, ZCF5, ZCF6, ZDS1, ZFU2, tG(CCC)1, tV(UAC)1

RNA-seq analysis - WT vs TF Deletion (indirect evidence; PMID 31961865). Strain CW542. Condition: Grown in a YPD medium for 4 h shaking at 225 rpm at 37°C. Transcription factor Mig2 gene deleted.Transcription factor gene deletion. Genes positively regulated (1160):
AAF1, ABP2, ACF2, ADE17, AGO1, AGP2, AHA1, AHR1, AKL1, ALG1, ALG7, ALG9, ALK2, ALO1, ALR1, ALS2, ALS3, ALS4, AOX1, APE3, ARD, ARE2, ARL3, ARO1, ARO10,
ARO2, ARO3, ARO4, ARO80, ATO6, ATO9, ATP9, ATS1, AYR1, BAS1, BAT21, BCK1, BCR1, BDF1, BET2, BIO2, BMT3, BMT6, BMT8, BNA4, BNI4, BNR1, BRG1, BUD14, BUD23,
C1_00030C_A, C1_00090W_A, C1_00310W_A, C1_00520W_A, C1_00540C_A, C1_00570C_A, C1_00660C_A, C1_00760W_A, TSC13, GAC1, C1_01180C_A, C1_01210W_A, C1_01360C_A, C1_01460W_A, C1_01890C_A, C1_02220C_A, C1_02730W_A, RSC2, C1_02780W_A, C1_02970W_A, TCB3, C1_03240W_A, C1_03260W_A, C1_03270W_A, C1_03440C_A,
SIP3, C1_03490W_A, C1_03750W_A, C1_03870C_A, C1_04530C_A, C1_04620W_A, C1_04790W_A, C1_05120W_A, C1_05360C_A, C1_05520W_A, C1_05540C_A, C1_05630C_A, C1_05670W_A, C1_05750C_A, C1_05980W_A, C1_06000W_A, C1_06190C_A, C1_06350W_A, C1_06420C_A, C1_06500W_A, C1_06600W_A, C1_06670W_A, C1_06750W_A, C1_06820W_A, C1_06890C_A,
C1_07040C_A, C1_07050C_A, C1_07280C_A, C1_07320W_A, C1_07480C_A, C1_07650W_A, C1_08240C_A, YPK1, C1_08610C_A, C1_08900W_A, C1_08970W_A, C1_09210C_A, C1_09220W_A, C1_09280W_A, C1_09320C_A, EFR3, C1_09430W_A, C1_09470C_A, C1_09520C_A, C1_09710C_A, C1_09750W_A, C1_09780C_A, C1_09810W_A, C1_09840C_A, C1_10130W_A,
C1_10350C_A, C1_10420C_A, TCB1, C1_10710C_A, C1_10840C_A, C1_10890C_A, C1_10980W_A, C1_11080W_A, C1_11090C_A, C1_11120C_A, C1_11250W_A, C1_11580W_A, C1_11730W_A, C1_11770C_A, C1_11780W_A, C1_11920W_A, POM1, C1_12180C_A, C1_12400C_A, C1_12470W_A, C1_12570C_A, C1_12930C_A, C1_12980W_A, C1_13270W_A, C1_13810W_A,
ATG12, C1_14030W_A, C1_14050C_A, C1_14060W_A, C1_14080W_A, C1_14170W_A, AEP3, LSM5, RPN11, C1_14470W_A, C1_14530W_A, C1_14550C_A, C2_00060C_A, HMA1, C2_00220C_A, C2_00230W_A, C2_00270C_A, C2_00290W_A, C2_00320W_A, C2_00360C_A, C2_00410C_A, C2_00490W_A, RSC58, C2_00620C_A, C2_00640W_A,
C2_00650W_A, C2_00770W_A, C2_00790C_A, C2_00840W_A, C2_01160W_A, C2_01250W_A, ENT2, C2_01530C_A, C2_01960C_A, C2_02190C_A, ZRC1, C2_02420C_A, SDH8, C2_02670C_A, C2_02720W_A, MUD2, C2_02920W_A, C2_02930C_A, C2_02960C_A, C2_03020C_A, C2_03360W_A, C2_03420C_A, C2_03530W_A, C2_03780C_A, CIS303,
C2_04400W_A, C2_04610C_A, C2_04750W_A, C2_05040C_A, C2_05050C_A, C2_05330C_A, C2_05530C_A, SNP1, ECS2, C2_05570C_A, C2_05580W_A, C2_05640W_A, OSH4, C2_05820W_A, C2_05860C_A, C2_05910W_A, C2_06120C_A, C2_06320W_A, C2_06430C_A, CIS302, C2_06560W_A, C2_06570C_A, C2_06610C_A, C2_06920C_A, HSH49,
C2_07220W_A, C2_07290W_A, C2_07390C_A, C2_07410W_A, C2_07580W_A, C2_07640W_A, C2_07720C_A, C2_07740W_A, C2_07910C_A, C2_08100W_A, C2_08450W_A, IRF1, C2_08960C_A, C2_09630C_A, C2_09670C_A, C2_09760W_A, C2_09980W_A, C2_10010C_A, C2_10130W_A, C2_10320C_A, C2_10600W_A, C2_10720C_A, C2_10730W_A, C2_10740C_A, ORC2,
C2_10790C_A, C2_10820C_A, C2_10850C_A, C2_10860C_A, C3_00050C_A, C3_00140W_A, C3_00160C_A, C3_00270C_A, C3_00300W_A, C3_00360W_A, C3_00440W_A, C3_00470W_A, C3_00520W_A, C3_00570C_A, C3_00590W_A, C3_01020W_A, C3_01180C_A, C3_01190C_A, C3_01260C_A, C3_01800C_A, C3_01940C_A, C3_02090C_A, PSP2, C3_02250C_A, C3_02260C_A,
C3_02330C_A, C3_02760C_A, C3_02890C_A, C3_02980C_A, C3_03000W_A, C3_03020W_A, C3_03100C_A, C3_03200C_A, DNF1, C3_03440C_A, C3_03460C_A, C3_03530W_A, C3_03560W_A, C3_03690W_A, C3_03860W_A, C3_04130W_A, C3_04260W_A, C3_04350C_A, C3_04410C_A, C3_04420W_A, C3_04780C_A, C3_04790W_A, C3_04810C_A, C3_05020W_A, C3_05080W_A,
